Organism: Rippkaea orientalis (strain PCC 8801 / RF-1) (Cyanothece sp. (strain PCC 8801))

Sub-pathway: isopentenyl diphosphate from 1-deoxy-D-xylulose 5-phosphate
Step 1 of 6: 1-deoxy-D-xylulose 5-phosphate reductoisomerase, gene dxr (PCC8801_2698), UniProt B7K5G6, EC 1.1.1.267
  1-deoxy-D-xylulose 5-phosphate + NADPH + H(+) => 2-C-methyl-D-erythritol 4-phosphate + NADP(+) [RHEA:13717]
  Cofactors: Mg(2+), Mn(2+)
  Function: Catalyzes the NADPH-dependent rearrangement and reduction of 1-deoxy-D-xylulose-5-phosphate (DXP) to 2-C-methyl-D-erythritol 4-phosphate (MEP).
  Evidence for the pathway: by sequence model
Step 5 of 6: 4-hydroxy-3-methylbut-2-en-1-yl diphosphate synthase (ferredoxin), gene ispG (PCC8801_2798), UniProt B7K5R5, EC 1.17.7.1
  (2E)-4-hydroxy-3-methylbut-2-enyl diphosphate + 2 oxidized [2Fe-2S]-[ferredoxin] + H2O = 2-C-methyl-D-erythritol 2,4-cyclic diphosphate + 2 reduced [2Fe-2S]-[ferredoxin] + H(+) [RHEA:26119]
  Cofactors: [4Fe-4S] cluster
  Evidence for the pathway: by sequence model
Step 6 of 6: 4-hydroxy-3-methylbut-2-enyl diphosphate reductase, gene ispH (PCC8801_2610), UniProt B7K4V8, EC 1.17.7.4
  isopentenyl diphosphate + 2 oxidized [2Fe-2S]-[ferredoxin] + H2O = (2E)-4-hydroxy-3-methylbut-2-enyl diphosphate + 2 reduced [2Fe-2S]-[ferredoxin] + 2 H(+) [RHEA:24488]
  dimethylallyl diphosphate + 2 oxidized [2Fe-2S]-[ferredoxin] + H2O = (2E)-4-hydroxy-3-methylbut-2-enyl diphosphate + 2 reduced [2Fe-2S]-[ferredoxin] + 2 H(+) [RHEA:24825]
  Cofactors: [4Fe-4S] cluster
  Evidence for the pathway: by sequence model

Pathway: isopentenyl diphosphate biosynthesis via DXP pathway (isoprenoid biosynthesis) in Rippkaea orientalis (strain PCC 8801 / RF-1) (Cyanothece sp. (strain PCC 8801)).
